The Low Affinity Cation Transporter (LACatT) Family (TC 9.A.20)
============================================================

Transporter Classification Database family. Class 9: Incompletely Characterized Transport Systems; subclass 9.A: Recognized transporters of unknown biochemical mechanism. 1 transport systems.

9.A.20.1.1  Low affinity cation transporter, LCT1
  Example: LCT1 of Triticum aestivum (AAB71851) [Plants]
  Substrates: cation
  Protein: O22454 - LCT1 - Triticum aestivum (Wheat) - 11 TMS
  PMIDs: 9380762